Reaction: 3-hydroxy-2-methylpropanoate (MNXM1105919) + CoA (MNXM727276) = 3-hydroxy-2-methylpropanoyl-CoA (MNXM1364135)
Not balanced or not checked.
Compounds:
- 3-hydroxy-2-methylpropanoate (MNXM1105919; chebi:11805), C4H7O3, charge -1, SMILES CC(CO)C(=O)[O-]
- CoA (MNXM727276; chebi:57287), C21H32N7O16P3S, charge -4, SMILES CC(C)(COP(=O)([O-])OP(=O)([O-])OC[C@H]1O[C@@H](N2C=NC3=C2N=CN=C3N)[C@H](O)[C@@H]1OP(=O)([O-])[O-])[C@@H](O)C(=O)NCCC(=O)NCCS
- 3-hydroxy-2-methylpropanoyl-CoA (MNXM1364135; chebi:57340), C25H38N7O18P3S, charge -4, SMILES CC(CO)C(=O)SCCNC(=O)CCNC(=O)[C@H](O)C(C)(C)COP(=O)([O-])OP(=O)([O-])OC[C@H]1O[C@@H](N2C=NC3=C2N=CN=C3N)[C@H](O)[C@@H]1OP(=O)([O-])[O-]

The same reaction in each source database:
- ModelSEED: 3-Hydroxyisobutyryl-CoA = CoA + 3-Hydroxyisobutyrate

Names: 3-HYDROXYISOBUTYRYL-COA-HYDROLASE-RXN; reac_103

Source identifiers: ModelSEED rxn30581
MetaNetX MNXR179286
